Reaction class: C1y-C2y:O7x+*-*+C8y:C1a+C1z-C1a+C2y; C1z-C2y:C2y-*:C1y+C1z+N1y-C2y+C1z+N1y; C1z-C8y:C1a-*:C1b+C2y+C2y-C1b+C8y+C8y; C2y-C8y:C1z+*-*+C2y:C2y+N2x-C8y+N4x; N2x-N4x:*-*:C2y+C2y-C8y+C8y; O7x-O6a:C1y-*:C7x-C6a
KEGG reaction class RC03471 (atom-type changes at the reaction centre, the different atoms and the matched atoms)

## Substrate-product pairs
* Cobalt-precorrin 3 / Cobalt-precorrin 4

## Reactions
* Cobalt-precorrin 3 + S-Adenosyl-L-methionine <=> Cobalt-precorrin 4 + S-Adenosyl-L-homocysteine (R05809)

## Orthologs
* precorrin-3B C17-methyltransferase / cobalt-factor III methyltransferase [EC:2.1.1.131 2.1.1.272] (K05934)
* precorrin-2 C20-methyltransferase / precorrin-3B C17-methyltransferase [EC:2.1.1.130 2.1.1.131] (K13540)
* cobalt-precorrin 5A hydrolase / cobalt-factor III methyltransferase / precorrin-3B C17-methyltransferase [EC:3.7.1.12 2.1.1.272 2.1.1.131] (K13541)
